linoleic acid (all cis C18:2) n-6 (cpd30347) in ModelSEED biochemistry

Formed in:
- linoleic acid (all cis C18:2) n-6 [inside] <=> linoleic acid (all cis C18:2) n-6 [outside] (rxn34388)
- H2O + linoleic coenzyme A <=> CoA + H+ + linoleic acid (all cis C18:2) n-6 (rxn34621)
- H2O + 1-Acyl-sn-glycero-3-phosphoethanolamine (18:2(9Z,12Z)) <=> H+ + Glycerophosphoethanolamine + linoleic acid (all cis C18:2) n-6 (rxn35168)
- H2O + phosphatidylethanolamine (18:0/18:2(9Z,12Z)) <=> H+ + L-2-Lysophosphatidylethanolamine + linoleic acid (all cis C18:2) n-6 (rxn35184)
- H2O + phosphatidylethanolamine (18:1(11Z)/18:2(9Z,12Z)) <=> H+ + 1-Acyl-sn-glycero-3-phosphoethanolamine (18:1(11Z)) + linoleic acid (all cis C18:2) n-6 (rxn35188)
- H2O + phosphatidylethanolamine (18:1(9Z)/18:2(9Z,12Z)) <=> H+ + 1-Acyl-sn-glycero-3-phosphoethanolamine (18:1(9Z)) + linoleic acid (all cis C18:2) n-6 (rxn35192)
Consumed in:
- O2 + Reduced flavoprotein (cytochrome P-450) + linoleic acid (all cis C18:2) n-6 <=> H2O + Oxidized flavoprotein (cytochrome P-450) + omega hydroxy linoleate (18:2(9Z,12Z)) (rxn34752)
- ATP + CoA + linoleic acid (all cis C18:2) n-6 <=> PPi + AMP + linoleic coenzyme A (rxn34753)
- O2 + linoleic acid (all cis C18:2) n-6 <=> 13(S)-HPODE (rxn35271)
- NADH + O2 + H+ + linoleic acid (all cis C18:2) n-6 <=> 2 H2O + NAD + Gamolenic acid (rxn35272)